# BUD3

Organism: Saccharomyces cerevisiae S288C
Source: Gene Ontology annotations (SGD)

Targets (1):
- CDC42 (S000004219), Rho family GTPase CDC42: target of guanyl-nucleotide exchange factor activity, direct assay, PMID 25002677

Regulator gene: S000000520, Bud3p
